A compound

Reactions:
* Oxygen + 6-Hydroxynicotinate + this compound <=> 2,5-Dihydroxypyridine + CO2 + Acceptor + H2O (R00047, EC 1.14.99.-)
* Prostaglandin H2 + Acceptor + H2O <=> Prostaglandin G2 + this compound (R00073, EC 1.14.99.1)
* Acceptor + 2 Nitric oxide + 2 H2O <=> this compound + 2 Nitrite (R00280, EC 1.7.2.1)
* Acceptor + NADPH + H+ <=> this compound + NADP+ (R00282, EC 1.6.99.1)
* Acceptor + Ammonia + H2O + 2 Orthophosphate + 2 ADP <=> Hydroxylamine + this compound + 2 ATP + 2 H2O (R00283, EC 1.3.7.8, 1.3.99.15)
* Acceptor + Ammonia + H2O <=> Hydroxylamine + this compound (R00284, EC 1.7.99.1)
* (R)-Lactate + Acceptor <=> Pyruvate + this compound (R00297, EC 1.1.99.6)
* (S)-2-Hydroxyglutarate + Acceptor <=> 2-Oxoglutarate + this compound (R00298, EC 1.1.99.2)
* Acetaldehyde + Acceptor + H2O <=> Acetate + this compound (R00326, EC 1.2.99.6)
* Glycine + 2 Acceptor <=> Cyanide ion + CO2 + 2 this compound + H+ (R00374, EC 1.4.99.5)
* Succinate + Acceptor <=> Fumarate + this compound (R00412, EC 1.3.99.-)
* Glycolate + Acceptor <=> Glyoxylate + this compound (R00476, EC 1.1.99.14)
* Aldehyde + Acceptor + H2O <=> Carboxylate + this compound (R00544, EC 1.2.99.6, 1.2.99.7)
* N-Methyl-L-glutamate + Acceptor + H2O <=> L-Glutamate + Formaldehyde + this compound (R00609, EC 1.5.99.5)
* Aldehyde + Acceptor + H2O <=> Fatty acid + this compound (R00638, EC 1.2.99.6, 1.2.99.7)
* Primary alcohol + Acceptor <=> Aldehyde + this compound (R00639, EC 1.1.99.20)
* 2 Ascorbate + Acceptor <=> 2 Monodehydroascorbate + this compound (R00645, EC 1.14.-.-)
* Nitrite + Acceptor + H2O <=> Nitrate + this compound (R00798, EC 1.7.99.-)
* Sucrose + Acceptor <=> 3-Ketosucrose + this compound (R00808, EC 1.1.99.13)
* Sulfite + Acceptor + AMP <=> Adenylyl sulfate + this compound (R00860, EC 1.8.99.2)
* Uracil + Acceptor + H2O <=> Barbiturate + this compound (R00976, EC 1.17.99.4)
* Choline + Acceptor <=> Betaine aldehyde + this compound (R01025, EC 1.1.99.1)
* Glycerol + Acceptor <=> Glycerone + this compound (R01045, EC 1.1.99.22)
* Palmitoyl-CoA + Acceptor <=> trans-Hexadec-2-enoyl-CoA + this compound (R01282)
* 4-Hydroxybenzoate + Acceptor + H2O <=> 4-Hydroxybenzaldehyde + this compound + Oxygen (R01303, EC 1.14.99.-)
* 4-Methoxybenzoate + this compound + Oxygen <=> 4-Hydroxybenzoate + Formaldehyde + Acceptor + H2O (R01306, EC 1.14.99.15)
* alpha-Amino acid + H2O + Acceptor <=> 2-Oxo acid + Ammonia + this compound (R01342, EC 1.4.99.6)
* Thymine + Acceptor + H2O <=> 5-Methylbarbiturate + this compound (R01413, EC 1.17.99.4)
* Cellobiose + Acceptor <=> Cellobiono-1,5-lactone + this compound (R01443, EC 1.1.99.18)
* 3-Hydroxybenzoate + this compound + Oxygen <=> 2,3-Dihydroxybenzoate + Acceptor + H2O (R01508, EC 1.14.99.23)
* Arachidonate + this compound + 2 Oxygen <=> Prostaglandin H2 + Acceptor + H2O (R01599, EC 1.14.99.1)
* Lactose + Acceptor <=> 3-Ketolactose + this compound (R01680, EC 1.1.99.13)
* L-Sorbose + Acceptor <=> 5-Dehydro-D-fructose + this compound (R01696, EC 1.1.99.12)
* D-Sorbitol + Acceptor <=> L-Sorbose + this compound (R01697, EC 1.1.99.21)
* D-Gluconic acid + Acceptor <=> 2-Keto-D-gluconic acid + this compound (R01742, EC 1.1.99.3)
* Androstenedione + this compound + Oxygen <=> Testololactone + Acceptor + H2O (R01833, EC 1.14.99.12)
* 5alpha-Androstane-3,17-dione + Acceptor <=> Androstenedione + this compound (R01834, EC 1.3.99.5)
* RCH2NH2 + H2O + Acceptor <=> Aldehyde + Ammonia + this compound (R01854)
* Spermidine + Acceptor + H2O <=> 1,3-Diaminopropane + 4-Aminobutyraldehyde + this compound (R01915, EC 1.5.99.6)
* L-Pipecolate + Acceptor <=> (S)-2,3,4,5-Tetrahydropyridine-2-carboxylate + this compound (R02206, EC 1.5.99.3)
* Progesterone + this compound + Oxygen <=> Testosterone acetate + Acceptor + H2O (R02212, EC 1.14.99.4)
* Progesterone + [Reduced NADPH---hemoprotein reductase] + Oxygen <=> 11alpha-Hydroxyprogesterone + [Oxidized NADPH---hemoprotein reductase] + H2O (R02214, EC 1.14.14.197)
* 5beta-Pregnane-3,20-dione + Acceptor <=> Progesterone + this compound (R02215, EC 1.3.99.6)
* Cyclohexanone + Acceptor <=> Cyclohex-2-enone + this compound (R02234, EC 1.3.99.14)
* Ecdysone + this compound + Oxygen <=> 20-Hydroxyecdysone + Acceptor + H2O (R02374, EC 1.14.99.22)
* Phenethylamine + H2O + Acceptor <=> Phenylacetaldehyde + Ammonia + this compound (R02612, EC 1.4.9.2)
* 3-Oxo-5beta-steroid + Acceptor <=> 3-Oxo-Delta4-steroid + this compound (R02642, EC 1.3.99.6)
* 3-Oxo-5alpha-steroid + Acceptor <=> 3-Oxo-Delta4-steroid + this compound (R02643, EC 1.3.99.5)
* 2-Methylpropanoyl-CoA + Acceptor <=> 2-Methylprop-2-enoyl-CoA + this compound (R02661, EC 1.3.8.1, 1.3.8.5)
* Nicotine + Acceptor + H2O <=> (S)-6-Hydroxynicotine + this compound (R02860, EC 1.5.99.4)
* 2-Furoyl-CoA + Acceptor + H2O <=> S-(5-Hydroxy-2-furoyl)-CoA + this compound (R02987, EC 1.3.99.8)
* 4-Pyridoxate + Acceptor <=> 2-Methyl-3-hydroxy-5-formylpyridine-4-carboxylate + this compound (R02993, EC 1.1.99.42)
* Estradiol-17beta + this compound + Oxygen <=> 6beta-Hydroxy-17beta-estradiol + Acceptor + H2O (R03086, EC 1.14.99.11)
* (R)-Pantolactone + Acceptor <=> Dihydro-4,4-dimethyl-2,3-furandione + this compound (R03156, EC 1.1.99.27)
* (S)-2-Methylbutanoyl-CoA + Acceptor <=> 2-Methylbut-2-enoyl-CoA + this compound (R03172, EC 1.3.8.1, 1.3.8.5)
* 2 Monodehydroascorbate + Acceptor <=> 2 Dehydroascorbate + this compound (R03185)
* Uroporphyrinogen III + Acceptor <=> Uroporphyrin III + 6 H+ + this compound (R03195)
* 2-Hydroxypyridine + this compound + Oxygen <=> 2,5-Dihydroxypyridine + Acceptor + H2O (R03206, EC 1.14.99.26)
* 3-Hydroxycyclohexanone + Acceptor <=> Cyclohexane-1,3-dione + this compound (R03212, EC 1.1.99.26)
* L-Galactono-1,4-lactone + Acceptor <=> D-Galacturonolactone + this compound (R03257)
* 4-Hydroxy-2-quinolinecarboxylic acid + this compound + Oxygen <=> 7,8-Dihydro-7,8-dihydroxykynurenate + Acceptor (R03441, EC 1.14.99.2)
* Phylloquinone + this compound + Oxygen <=> Vitamin K1 epoxide + Acceptor + H2O (R03510, EC 1.14.99.20)
* this compound + Hydrogen peroxide <=> Acceptor + 2 H2O (R03532, EC 1.11.1.21, 1.11.1.7)
* Sulfur + this compound <=> Hydrogen sulfide + Acceptor (R03533)
* Chloric acid + this compound <=> Chlorous acid + Acceptor + H2O (R03575, EC 1.97.1.1)
* Hydrogen selenide + 3 Acceptor + 3 H2O <=> Selenite + 3 this compound + 2 H+ (R03597, EC 1.8.99.-)
* L-Selenocysteine + this compound <=> Hydrogen selenide + L-Alanine + Acceptor (R03599, EC 4.4.1.16)
* 2-Quinolinecarboxylic acid + Acceptor + H2O <=> 4-Hydroxy-2-quinolinecarboxylic acid + this compound (R03687, EC 1.3.99.18)
* 11beta,21-Dihydroxy-3,20-oxo-5beta-pregnan-18-al + Acceptor <=> Aldosterone + this compound (R03714)
* Desmosterol + Acceptor <=> 7-Dehydrodesmosterol + this compound (R03724)
* Thyroxine + this compound <=> Triiodothyronine + Iodide + Acceptor + H+ (R03734, EC 1.21.99.4)
* 3-Oxosteroid + Acceptor <=> 3-Oxo-Delta1-steroid + this compound (R03748, EC 1.3.99.4)
* (S)-Mandelate + Acceptor <=> alpha-Oxo-benzeneacetic acid + this compound (R03793, EC 1.1.99.31)
* Latia luciferin + this compound + 2 Oxygen <=> Oxidized Latia luciferin + hn + Formate + Acceptor + CO2 + H2O (R03907, EC 1.14.99.21)
* Pantothenate + 2 this compound <=> Pantothenol + 2 Acceptor + H2O (R03927)
* beta-Cyclopiazonate + Acceptor <=> Cyclopiazonic acid + this compound (R04080, EC 1.21.99.1)
* (S)-4-Hydroxymandelate + Acceptor <=> 4-Hydroxyphenylglyoxylate + this compound (R04160, EC 1.1.99.31)
* Pregna-4,9(11)-diene-3,20-dione + this compound + Oxygen <=> 9,11alpha-Epoxypregn-4-ene-3,20-dione + Acceptor + H2O (R04392, EC 1.14.99.24)
* [eIF5A-precursor]-deoxyhypusine + this compound + Oxygen <=> Protein N6-[(R)-4-amino-2-hydroxybutyl]-L-lysine + Acceptor + H2O (R04437, EC 1.14.99.29)
* 7,8-Dihydroneopterin + Acceptor <=> Neopterin + this compound (R04622)
* 7-Dehydrodesmosterol + this compound <=> 5alpha-Cholesta-7,24-dien-3beta-ol + Acceptor (R04667)
* (S)-N-Methylcoclaurine + Oxygen + this compound <=> 3'-Hydroxy-N-methyl-(S)-coclaurine + H2O + Acceptor (R04693, EC 1.14.18.1)
* 7alpha-Hydroxytestosterone + Acceptor <=> 7alpha-Hydroxyandrost-4-ene-3,17-dione + this compound (R04760)
* all-trans-Phytoene + Acceptor <=> all-trans-Phytofluene + this compound (R04786, EC 1.3.5.5)
* all-trans-Phytofluene + Acceptor <=> all-trans-zeta-Carotene + this compound (R04787, EC 1.3.5.5, 1.3.99.28)
* all-trans-zeta-Carotene + this compound + Oxygen <=> all-trans-Neurosporene + 2 H2O + Acceptor (R04798, EC 1.3.5.6, 1.3.99.26)
* all-trans-zeta-Carotene + 2 Oxygen + 2 this compound <=> Lycopene + 4 H2O + 2 Acceptor (R04799)
* all-trans-Neurosporene + this compound + Oxygen <=> Lycopene + Acceptor + 2 H2O (R04800, EC 1.3.5.6, 1.3.99.26)
* beta-Zeacarotene + Oxygen + this compound <=> gamma-Carotene + 2 H2O + Acceptor (R04803)
* 4-Cholesten-7alpha,12alpha-diol-3-one + this compound <=> 7alpha,12alpha-Dihydroxy-5alpha-cholestan-3-one + Acceptor (R04827, EC 1.3.99.5)
* N-Hydroxy-amino acid + Acceptor <=> 2-Oxoacid oxime + this compound (R04947, EC 1.14.13.-)
* Uroporphyrinogen I + this compound <=> Uroporphyrin I + Acceptor + 6 H+ (R04971)
* Coproporphyrinogen I + Acceptor <=> Coproporphyrin I + this compound + 6 H+ (R04973)
* Bilirubin beta-diglucuronide + 2 H2O + 3 this compound <=> D-Urobilinogen + 2 D-Glucuronate + 3 Acceptor (R04979, EC 3.2.1.31, 1.-.-.-)
* (3Z)-Phycocyanobilin + Acceptor <=> (3Z)-Phytochromobilin + this compound + 2 H+ (R05040)
* 6-Keto-prostaglandin F1alpha + Acceptor <=> 6-Keto-prostaglandin E1 + this compound (R05059)
* Thromboxane B2 + Acceptor <=> 11-Dehydro-thromboxane B2 + this compound (R05060)
* Isoquinoline + Acceptor + H2O <=> Isocarbostyril + this compound (R05151, EC 1.3.99.16)
* Quinoline + Acceptor + H2O <=> 2(1H)-Quinolinone + this compound (R05152, EC 1.3.99.17)
* 4-Quinolinecarboxylic acid + Acceptor + H2O <=> 2-Oxo-1,2-dihydroquinoline-4-carboxylate + this compound (R05183, EC 1.3.99.19)
* 1-Chloro-2,2-bis(4'-chlorophenyl)ethylene + this compound + 2 H+ <=> 1-Chloro-2,2-bis(4'-chlorophenyl)ethane + Acceptor (R05255)
* DDT + this compound + Oxygen <=> cis-2,3-Dihydrodiol 1,1,1-trichloro-2,2-bis(4'-chlorophenyl)ethane + Acceptor (R05260)
* beta-Carotene + 2 this compound + 2 Oxygen <=> Echinenone + 2 Acceptor + 3 H2O (R05345, EC 1.14.99.63)
* Parathion + 3 this compound <=> Aminoparathion + 3 Acceptor + 2 H2O (R05346)
* Glutaryl-CoA + Acceptor <=> Glutaconyl-1-CoA + this compound (R05579, EC 1.3.99.32)
* 2,6-Dihydroxycyclohexane-1-carbonyl-CoA + Acceptor <=> 2-Hydroxy-6-oxocyclohexane-1-carbonyl-CoA + this compound (R05583, EC 1.1.-.-)
* Cyclohexane-1-carbonyl-CoA + Acceptor <=> Cyclohex-1-ene-1-carbonyl-CoA + this compound (R05619, EC 1.3.-.-)
* Glycine + 2 Acceptor <=> Hydrogen cyanide + CO2 + 2 this compound (R05704, EC 1.4.99.5)
* N6-(Delta2-Isopentenyl)-adenine + H2O + Acceptor <=> Adenine + 3-Methyl-2-butenal + this compound (R05708, EC 1.5.99.12)
* Thiophene-2-carbonyl-CoA + this compound + Oxygen <=> 5-Hydroxythiophene-2-carbonyl-CoA + Acceptor + H2O (R05742, EC 1.14.99.35)
* Ethylbenzene + H2O + Acceptor <=> (S)-1-Phenylethanol + this compound (R05745, EC 1.17.99.2)
* Arsenite + Acceptor <=> Arsenate ion + this compound (R05752, EC 1.20.99.1)
* Trichloroethene + Cl- + Acceptor <=> Tetrachloroethene + this compound (R05753, EC 1.21.99.5)
* Lactose + Acceptor <=> 3-Ketolactose + this compound (R06219, EC 1.1.99.13)
* Cellobiose + Acceptor <=> G10590 + this compound (R06246, EC 1.1.99.18)
* 2-Hydroxy-4-isopropenylcyclohexane-1-carboxyl-CoA + Acceptor <=> 4-Isopropenyl-2-oxy-cyclohexanecarboxyl-CoA + this compound (R06370, EC 1.1.-.-)
* (+)-(S)-Carvone + this compound <=> (1R,4S)-Iso-dihydrocarvone + Acceptor (R06372, EC 1.3.99.25)
* (-)-Carvone + this compound <=> (1R,4R)-Dihydrocarvone + Acceptor (R06373, EC 1.3.99.25)
* alpha-Pinene + this compound + Oxygen <=> Myrtenol + H2O + Acceptor (R06401, EC 1.14.-.-)
* Myrtenol + Oxygen + Acceptor <=> Myrtenal + 2 H2O + this compound (R06402, EC 1.1.-.-)
* Myrtenal + H2O + Acceptor <=> Myrtenic acid + this compound (R06403, EC 1.2.-.-)
* Linoleate + 2 Reduced ferredoxin + Oxygen + 2 H+ <=> (6Z,9Z,12Z)-Octadecatrienoic acid + 2 Oxidized ferredoxin + 2 H2O (R07063, EC 1.14.19.46)
* 2-Keto-D-gluconic acid + Acceptor <=> 2,5-Didehydro-D-gluconate + this compound (R07153, EC 1.1.99.4)
* Pyridoxine + Acceptor <=> Isopyridoxal + this compound (R07154, EC 1.1.99.9)
* (R)-2-Hydroxyacid + Acceptor <=> 2-Oxo acid + this compound (R07155, EC 1.1.99.30)
* all-trans-13,14-Dihydroretinol + Acceptor <=> Retinol + this compound (R07163, EC 1.3.99.23)
* D-Amino acid + H2O + Acceptor <=> 2-Oxo acid + Ammonia + this compound (R07166, EC 1.4.99.6)
* Taurine + H2O + Acceptor <=> Sulfoacetaldehyde + Ammonia + this compound (R07167, EC 1.4.99.2)
* Hydrogen + Acceptor <=> this compound (R07182, EC 1.12.99.6)
* Cholesterol + this compound + Oxygen <=> 25-Hydroxycholesterol + Acceptor + H2O (R07218, EC 1.14.99.38)
* 3,3',5'-Triiodo-L-thyronine + Iodide + Acceptor + H+ <=> Thyroxine + this compound (R07230, EC 1.21.99.3)
* Pyranose + Acceptor <=> 2-Dehydropyranose + this compound (R07347, EC 1.1.99.29)
* Pyranoside + Acceptor <=> 3-Dehydropyranoside + this compound (R07348, EC 1.1.99.29)
* (25R)-3alpha,7alpha,12alpha-Trihydroxy-5beta-cholestan-26-oyl-CoA + H2O + Acceptor <=> (24R,25R)-3alpha,7alpha,12alpha,24-Tetrahydroxy-5beta-cholestanoyl-CoA + this compound (R07374, EC 1.17.99.3)
* Heme O + H2O + 2 Acceptor <=> Heme A + 2 this compound (R07412, EC 1.17.99.9)
* Cathasterone + Oxygen + this compound <=> Teasterone + H2O + Acceptor (R07431, EC 1.14.-.-)
* [Enzyme]-S-sulfanylcysteine + Adenylyl-[sulfur-carrier protein] + this compound <=> AMP + Thiocarboxy-[sulfur-carrier protein] + [Enzyme]-cysteine + Acceptor (R07461, EC 2.8.1.11, 2.8.1.4)
* Campestanol + Oxygen + this compound <=> 6alpha-Hydroxycampestanol + H2O + Acceptor (R07467)
* 6-Hydroxypseudooxynicotine + Acceptor + H2O <=> 2,6-Dihydroxypseudooxynicotine + this compound (R07514, EC 1.5.99.14)
* Lycopene + this compound + Oxygen <=> 3,4-Dehydrolycopene + Acceptor + H2O (R07518, EC 1.3.99.30)
* 1-Hydroxy-1,2-dihydrolycopene + Acceptor <=> 3,4-Dehydrorhodopin + this compound (R07520, EC 1.3.99.27)
* gamma-Carotene + 2 Acceptor <=> Chlorobactene + 2 this compound (R07541, EC 1.3.99.39)
* (3R,2'S)-Myxol 2'-alpha-L-fucoside + 2 this compound + 2 Oxygen <=> (3S,2'S)-4-Ketomyxol 2'-alpha-L-fucoside + 2 Acceptor + 3 H2O (R07557, EC 1.14.99.64)
* beta-Carotene + 4 Acceptor <=> Isorenieratene + 4 this compound (R07560, EC 1.3.99.39)
* Echinenone + 2 this compound + 2 Oxygen <=> Canthaxanthin + 2 Acceptor + 3 H2O (R07563, EC 1.14.99.63)
* beta-Cryptoxanthin + 2 this compound + 2 Oxygen <=> 3'-Hydroxyechinenone + 2 Acceptor + 3 H2O (R07564, EC 1.14.99.63)
* beta-Cryptoxanthin + 2 this compound + 2 Oxygen <=> 3-Hydroxyechinenone + 2 Acceptor + 3 H2O (R07565, EC 1.14.99.64)
* 3'-Hydroxyechinenone + 2 this compound + 2 Oxygen <=> Phoenicoxanthin + 2 Acceptor + 3 H2O (R07566, EC 1.14.99.64)
* 3-Hydroxyechinenone + 2 this compound + 2 Oxygen <=> Phoenicoxanthin + 2 Acceptor + 3 H2O (R07567, EC 1.14.99.63)
* Zeaxanthin + 2 this compound + 2 Oxygen <=> Adonixanthin + 2 Acceptor + 3 H2O (R07571, EC 1.14.99.64)
* Adonixanthin + 2 this compound + 2 Oxygen <=> Astaxanthin + 2 Acceptor + 3 H2O (R07573, EC 1.14.99.64)
* Thiothece-474 + 2 Acceptor <=> Okenone + 2 this compound (R07849, EC 1.3.99.40)
* beta-Carotene + 2 Acceptor <=> beta-Isorenieratene + 2 this compound (R07857, EC 1.3.99.39)
* beta-Isorenieratene + 2 Acceptor <=> Isorenieratene + 2 this compound (R07858, EC 1.3.99.39)
* (9Z,12Z,15Z)-Octadecatrienoic acid + this compound + Oxygen <=> Stearidonic acid + Acceptor + 2 H2O (R07861, EC 1.14.19.-)
* (R)-Nicotine + Acceptor + H2O <=> (R)-6-Hydroxynicotine + this compound (R07946, EC 1.5.99.4)
* Citronellyl-CoA + Acceptor <=> Geranoyl-CoA + this compound (R08089, EC 1.3.99.-)
* dTDP-4-amino-4,6-dideoxy-D-glucose + S-Adenosyl-L-methionine + this compound <=> dTDP-3-oxo-4,6-dideoxy-D-glucose + Ammonia + L-Methionine + 5'-Deoxyadenosine + Acceptor (R08583, EC 4.3.1.30)
* tRNA containing 2-thiouridine + Glycine + Folinic acid + this compound <=> tRNA containing 5-carboxymethylaminomethyl-2-thiouridine + Tetrahydrofolate + Acceptor + H2O (R08701)
* (25S)-3alpha,7alpha,12alpha-Trihydroxy-5beta-cholestan-26-oyl-CoA + Acceptor <=> (24E)-3alpha,7alpha,12alpha-Trihydroxy-5beta-cholest-24-enoyl-CoA + this compound (R08735, EC 1.17.99.3)
* (25S)-3alpha,7alpha-Dihydroxy-5beta-cholestanoyl-CoA + Acceptor <=> (24E)-3alpha,7alpha-Dihydroxy-5beta-cholest-24-enoyl-CoA + this compound (R08740, EC 1.17.99.3)
* 2 6-Iminocyclohexa-2,4-dienone + Acceptor <=> 2-Aminophenoxazin-3-one + this compound (R08763, EC 1.10.3.4)
* Chloroethane + Oxygen + this compound <=> Acetaldehyde + Hydrochloric acid + Acceptor + H2O (R09156, EC 1.14.99.39, 1.13.12.-)
* GTP + S-Adenosyl-L-methionine + this compound <=> (8S)-3',8-Cyclo-7,8-dihydroguanosine 5'-triphosphate + 5'-Deoxyadenosine + L-Methionine + Acceptor (R09394, EC 4.1.99.22)
* D-Proline + Acceptor <=> 1-Pyrroline-2-carboxylate + this compound (R09496, EC 1.5.99.13)
* Ammonia + this compound + Oxygen <=> Hydroxylamine + Acceptor + H2O (R09519, EC 1.14.99.39)
* L-Sorbose + Acceptor <=> L-Sorbosone + this compound (R09551, EC 1.1.99.32)
* all-trans-zeta-Carotene + 2 Acceptor <=> Lycopene + 2 this compound (R09659, EC 1.3.99.26)
* 4,4'-Diapolycopene + 4 this compound + 4 Oxygen <=> 4,4'-Diapolycopenedial + 4 Acceptor + 6 H2O (R09671, EC 1.14.99.44)
* 15-cis-Phytoene + 3 Acceptor <=> all-trans-Neurosporene + 3 this compound (R09691, EC 1.3.99.28)
* 15-cis-Phytoene + Acceptor <=> all-trans-Phytofluene + this compound (R09692, EC 1.3.99.28, 1.3.99.29)
* 15-cis-Phytoene + 2 Acceptor <=> all-trans-zeta-Carotene + 2 this compound (R09693, EC 1.3.99.29)
* 15-cis-Phytoene + 5 Acceptor <=> 3,4-Dehydrolycopene + 5 this compound (R09703, EC 1.3.99.30)
* 15-cis-Phytoene + 4 Acceptor <=> Lycopene + 4 this compound (R09716, EC 1.3.99.31)
* 4,4'-Diaponeurosporene + 2 this compound + 2 Oxygen <=> 4,4'-Diaponeurosporen-4-al + 2 Acceptor + 3 H2O (R09727, EC 1.14.99.44)
* 4,4'-Diaponeurosporen-4-al + this compound + Oxygen <=> 4,4'-Diaponeurosporenic acid + Acceptor + H2O (R09728, EC 1.2.99.-)
* Androstenedione + Acceptor <=> Androsta-1,4-diene-3,17-dione + this compound (R09884, EC 1.3.99.4)
* (+)-Larreatricin + Oxygen + this compound <=> (+)-3'-Hydroxylarreatricin + Acceptor + H2O (R10193, EC 1.14.99.47)
* alpha-D-Ribose 1-methylphosphonate 5-phosphate + S-Adenosyl-L-methionine + this compound <=> alpha-D-Ribose 1,2-cyclic phosphate 5-phosphate + Methane + L-Methionine + 5'-Deoxyadenosine + Acceptor (R10204, EC 4.7.1.1)
* L-Tyrosine + S-Adenosyl-L-methionine + this compound <=> Iminoglycine + 4-Cresol + 5'-Deoxyadenosine + L-Methionine + Acceptor (R10246, EC 4.1.99.19)
* D-Glyceraldehyde + H2O + Acceptor <=> D-Glycerate + this compound (R10324, EC 1.2.99.8)
* Dihydrourocanate + Acceptor <=> Urocanate + this compound (R10330, EC 1.3.99.33)
* 2,3-Bis-(O-phytanyl)-sn-glycerol 1-phosphate + Acceptor <=> 2,3-Bis-(O-geranylgeranyl)-sn-glycerol 1-phosphate + this compound (R10331, EC 1.3.7.11)
* D-Glucose + Acceptor <=> D-Glucono-1,5-lactone + this compound (R10411, EC 1.1.99.35)
* Fumitremorgin B + 2-Oxoglutarate + 2 Oxygen + this compound <=> Verruculogen + Succinate + CO2 + H2O + Acceptor (R10445, EC 1.14.11.38)
* Heme + 5 this compound + 4 Oxygen <=> 5-Oxo-delta-bilirubin + Fe2+ + Formaldehyde + 5 Acceptor + 4 H2O (R10468, EC 1.14.99.48)
* (S)-2-Acetolactate + Acceptor <=> Diacetyl + CO2 + this compound (R10506)
* Heme + 5 this compound + 4 Oxygen <=> 15-Oxo-beta-bilirubin + Fe2+ + Formaldehyde + 5 Acceptor + 4 H2O (R10510, EC 1.14.99.48)
* (R)-2-Hydroxyglutarate + Acceptor <=> 2-Oxoglutarate + this compound (R10575, EC 1.1.99.39)
* [Ribosomal protein uS12]-L-aspartate + Sulfur donor + 2 S-Adenosyl-L-methionine + this compound <=> [Ribosomal protein uS12]-3-methylthioaspartate + S-Adenosyl-L-homocysteine + L-Methionine + 5'-Deoxyadenosine + Acceptor (R10652, EC 2.8.4.4)
* 5,6,7,8-Tetrahydromethanopterin + Acceptor <=> 7,8-Dihydromethanopterin + this compound (R10802, EC 1.5.99.15)
* Benzoyl-CoA + this compound <=> Cyclohexa-1,5-diene-1-carbonyl-CoA + Acceptor (R10961, EC 1.3.-.-)
* (11Z)-Hexadec-11-enoyl-CoA + this compound + Oxygen <=> (10E,12Z)-Hexadeca-10,12-dienoyl-CoA + Acceptor + 2 H2O (R11004, EC 1.14.19.15)
* D-Arginine + Acceptor <=> Iminoarginine + this compound (R11016, EC 1.4.99.6)
* D-Arginine + Acceptor + H2O <=> 5-Guanidino-2-oxopentanoate + Ammonia + this compound (R11018, EC 1.4.99.6)
* S-(Hercyn-2-yl)-L-cysteine S-oxide + this compound <=> Ergothioneine + Pyruvate + Ammonia + Acceptor (R11023, EC 4.4.1.36)
* (11Z,14Z)-Icosadienoyl-CoA + this compound + Oxygen <=> (5Z,11Z,14Z)-Icosa-5,11,14-trienoyl-CoA + Acceptor + 2 H2O (R11057, EC 1.14.19.37)
* (11Z,14Z,17Z)-Icosatrienoyl-CoA + this compound + Oxygen <=> (5Z,11Z,14Z,17Z)-Icosa-5,11,14,17-tetraenoyl-CoA + Acceptor + 2 H2O (R11058, EC 1.14.19.37)
* Diploptene + S-Adenosyl-L-methionine + this compound <=> Adenosylhopane + L-Methionine + Acceptor (R11112)
* 3-(Methylthio)propanoyl-CoA + Acceptor <=> 3-(Methylthio)acryloyl-CoA + this compound (R11130, EC 1.3.99.41)
* 3-Succinoylpyridine + H2O + Acceptor <=> 6-Hydroxy-3-succinoylpyridine + this compound (R11179, EC 1.5.99.-)
* Paromamine + S-Adenosyl-L-methionine + this compound <=> 4'-Oxolividamine + L-Methionine + 5'-Deoxyadenosine + Acceptor + H2O (R11274)
* Neamine + S-Adenosyl-L-methionine + this compound <=> 4'-Oxonebramine + L-Methionine + 5'-Deoxyadenosine + Acceptor + H2O (R11275)
* 3,6,8-Trihydroxy-2-naphthoate + this compound + Oxygen <=> 3,6,7,8-Tetrahydroxy-2-naphthoate + Acceptor + H2O (R11387, EC 1.14.-.-)
* cis-4-Hydroxy-D-proline + Acceptor <=> 1-Pyrroline-4-hydroxy-2-carboxylate + this compound (R11428, EC 1.5.99.-)
* S-Adenosyl-L-methionine + Cobalt-factor III + this compound <=> S-Adenosyl-L-homocysteine + Cobalt-precorrin 4 + Acceptor (R11580, EC 2.1.1.272)
* Molybdoenzyme molybdenum cofactor + L-Cysteine + this compound + H+ <=> Thio-molybdenum cofactor + L-Alanine + H2O + Acceptor (R11583, EC 2.8.1.9)
* ATP + Nickel-sirohydrochlorin a,c-diamide + 3 this compound + H2O <=> ADP + Orthophosphate + 15,17(3)-Seco-F430-17(3)-acid + 3 Acceptor (R11628, EC 6.3.3.7)
* (9Z,12Z)-Hexadeca-9,12-dienoyl-CoA + this compound + Oxygen <=> (9Z,12Z)-Hexadeca-9,12,15-trienoyl-CoA + Acceptor + 2 H2O (R11643, EC 1.14.19.13)
* Menaquinone-9 + this compound <=> beta-Dihydromenaquinone-9 + Acceptor (R11654, EC 1.3.99.38)
* Chitin(n+m) + this compound + Oxygen <=> [(1->4)-N-Acetyl-beta-D-glucosaminyl]n-(1->4)-N-acetyl-2-deoxy-2-amino-D-glucono-1,5-lactone + Chitin(m) + Acceptor + H2O (R11660, EC 1.14.99.53)
* Heme + 3 this compound + 3 Oxygen <=> Mycobilin a + Fe2+ + 3 Acceptor + 3 H2O (R11741, EC 1.14.99.57)
* Heme + 3 this compound + 3 Oxygen <=> Mycobilin b + Fe2+ + 3 Acceptor + 3 H2O (R11742, EC 1.14.99.57)
* Cellulose(n+m) + this compound + Oxygen <=> [(1->4)-beta-D-Glucosyl]n-(1->4)-D-glucono-1,5-lactone + Cellulose(m) + Acceptor + H2O (R11745, EC 1.14.99.54)
* Cellulose(n+m) + this compound + Oxygen <=> 4-Dehydro-beta-D-glucosyl-[(1->4)-beta-D-glucosyl]n-1 + Cellulose(m) + Acceptor + H2O (R11747, EC 1.14.99.56)
* 16-Methoxy-2,3-dihydro-3-hydroxytabersonine + Acceptor <=> (3R)-3-Hydroxy-16-methoxy-1,2-didehydro-2,3-dihydrotabersonine + this compound (R11777, EC 1.1.99.41)
* (3R)-3-Hydroxy-2,3-dihydrotabersonine + Acceptor <=> (3R)-3-Hydroxy-1,2-didehydro-2,3-dihydrotabersonine + this compound (R11802, EC 1.1.99.41)
* Heme + 3 this compound + 3 Oxygen <=> Biliverdin-IX-delta + CO + Fe2+ + 3 Acceptor + 3 H2O (R11816, EC 1.14.99.58)
* Heme + 3 this compound + 3 Oxygen <=> Biliverdin-IX-beta + CO + Fe2+ + 3 Acceptor + 3 H2O (R11817, EC 1.14.99.58)
* 2-(Hydroxysulfanyl)hercynine + this compound <=> Ergothioneine + Acceptor + H2O (R11865, EC 4.4.1.36)
* Tryptamine + this compound + Oxygen <=> 4-Hydroxytryptamine + Acceptor + H2O (R11912, EC 1.14.99.59)
* 4,4'-Diapolycopen-4-al + H2O + Acceptor <=> 4,4'-Diapolycopen-4-oate + this compound (R11913, EC 1.2.99.10)
* 4,4'-Diapolycopenedial + 2 H2O + 2 Acceptor <=> 4,4'-Diapolycopene-4,4'-dioate + 2 this compound (R11914, EC 1.2.99.10)
* Aminoimidazole ribotide + S-Adenosyl-L-methionine + this compound <=> 5-Hydroxybenzimidazole + 5'-Deoxyadenosine + L-Methionine + Formate + Ammonia + Orthophosphate + Acceptor (R11919, EC 4.1.99.23)
* L-Glutamate + FMN + Oxygen + H2O + 3 Acceptor <=> 2-Oxoglutarate + 8-Amino-8-demethylriboflavin 5'-phosphate + CO2 + 3 this compound (R11960, EC 2.6.1.114)
* 8-Demethyl-8-formylriboflavin 5'-phosphate + H2O + Acceptor <=> 8-Carboxy-8-demethylriboflavin 5'-phosphate + this compound (R11962, EC 2.6.1.114)
* L-Glutamate + 8-Carboxy-8-demethylriboflavin 5'-phosphate + H2O + 2 Acceptor <=> 2-Oxoglutarate + 8-Amino-8-demethylriboflavin 5'-phosphate + CO2 + 2 this compound (R11963, EC 2.6.1.114)
* 5-Methoxy-2-methyl-3-(all-trans-polyprenyl)benzene-1,4-diol + this compound + Oxygen <=> 3-Demethylubiquinol + Acceptor + H2O (R12067, EC 1.14.99.60)
* Carotenoid beta-end group + 2 Acceptor <=> Carotenoid phi-end group + 2 this compound (R12115, EC 1.3.99.39)
* Carotenoid beta-end group + 2 Acceptor <=> Carotenoid chi-end group + 2 this compound (R12116, EC 1.3.99.40)
* Cyclooctat-9-en-7-ol + this compound + Oxygen <=> Cyclooctat-9-ene-5,7-diol + Acceptor + H2O (R12177, EC 1.14.99.61)
* Cyclooctat-9-ene-5,7-diol + this compound + Oxygen <=> Cyclooctatin + Acceptor + H2O (R12178, EC 1.14.99.62)
* Dimethylallyl diphosphate + Lycopene + Acceptor + H2O <=> Nonaflavuxanthin + this compound + Diphosphate (R12283, EC 2.5.1.149)
* Dimethylallyl diphosphate + Nonaflavuxanthin + Acceptor + H2O <=> Flavuxanthin + this compound + Diphosphate (R12284, EC 2.5.1.149)
* 4-Chloro-L-lysine + this compound + Oxygen <=> 2-Amino-4-chloro-4-pentenoic acid + Acceptor + Formaldehyde + Ammonia + H2O (R12408, EC 1.14.99.-)
* Protein N6,N6-dimethyl-L-lysine + 2 Acceptor + 2 H2O <=> Protein lysine + 2 Formaldehyde + 2 this compound (R12462, EC 1.14.99.66)
* Protein N6,N6-dimethyl-L-lysine + Acceptor + H2O <=> Protein N6-methyl-L-lysine + Formaldehyde + this compound (R12463, EC 1.14.99.66)
* Protein N6-methyl-L-lysine + Acceptor + H2O <=> Protein lysine + Formaldehyde + this compound (R12464, EC 1.14.99.66)
* 2 S-Adenosyl-L-methionine + Cytidine 5'-{[hydroxy(2-hydroxyethyl)phosphonoyl]phosphate} + this compound <=> S-Adenosyl-L-homocysteine + 5'-Deoxyadenosine + L-Methionine + Cytidine 5'-({hydroxy[(S)-2-hydroxypropyl]phosphonoyl}phosphate) + Acceptor (R12497, EC 2.1.1.308)
* tRNA queuine + Acceptor + H2O <=> Epoxyqueuosine in tRNA + this compound (R12500, EC 1.17.99.6)
* (S)-Limonene + H2O + Acceptor <=> (-)-Perillyl alcohol + this compound (R12591, EC 1.17.99.8)
* (R)-Limonene + H2O + Acceptor <=> (+)-Perillyl alcohol + this compound (R12592, EC 1.17.99.8)
* Protoporphyrinogen IX + 3 Acceptor <=> Protoporphyrin + 3 this compound (R12605, EC 1.3.99.-)
* alpha-N-Dichloroacetyl-p-aminophenylserinol + this compound + 2 Oxygen <=> Chloramphenicol + Acceptor + 2 H2O (R12674, EC 1.14.99.67)
* 4-Aminobenzoate + this compound + 2 Oxygen <=> 4-Nitrobenzoate + Acceptor + 2 H2O (R12675, EC 1.14.99.68)
* 2-Methylthio-N6-dimethylallyladenine in tRNA + this compound + Oxygen <=> N6-[(2E)-4-Hydroxy-3-methylbut-2-en-1-yl]-2-(methylsulfanyl)adenine in tRNA + Acceptor + H2O (R12676, EC 1.14.99.69)
* Cholest-4-en-3-one + Acceptor + H2O <=> 25-Hydroxycholest-4-en-3-one + this compound (R12677, EC 1.17.99.10)
* 3-Oxo-Delta1-steroid + Acceptor + H2O <=> Steroid 1,3-dione + this compound (R12678, EC 1.17.99.11)
* 1-Hydroxy-3-oxo-steroid + Acceptor <=> Steroid 1,3-dione + this compound (R12680, EC 1.17.99.11)
* Heme I + Acceptor + H2O <=> Hydroxyheme I + this compound (R12682, EC 1.17.99.9)
* Dihydro-heme d1 + Acceptor <=> Heme d1 + this compound (R12698)
* Nopaline + H2O + Acceptor <=> L-Arginine + 2-Oxoglutarate + this compound (R12706)
* Octopine + H2O + Acceptor <=> L-Arginine + Pyruvate + this compound (R12707)
* Dihydroisopentenyldehydrorhodopin + Acceptor <=> Isopentenyldehydrorhodopin + this compound (R12708, EC 1.3.99.37)
* Dihydrobisanhydrobacterioruberin + Acceptor <=> Bisanhydrobacterioruberin + this compound (R12709, EC 1.3.99.37)
* C-Terminal [mycofactocin precursor peptide]-glycyl-3-amino-5-[(4-hydroxyphenyl)methyl]-4,4-dimethylpyrrolidin-2-one + 5'-Deoxyadenosine + L-Methionine + Acceptor <=> C-Terminal [mycofactocin precursor peptide]-glycyl-L-valyl-4-[2-aminoethenyl]phenol + S-Adenosyl-L-methionine + this compound (R12750, EC 4.1.99.26)
* 2 S-Adenosyl-L-methionine + Protein-L-arginine + this compound <=> S-Adenosyl-L-homocysteine + L-Methionine + 5'-Deoxyadenosine + Protein-(5S)-C-methyl-L-arginine + Acceptor (R12788, EC 2.1.1.379)
* 2 2,3-Bis-(O-phytanyl)-sn-glycero-phospholipid + 4 S-Adenosyl-L-methionine + 2 this compound <=> Glycerol dibiphytanyl glycerol tetraether phospholipid + 4 L-Methionine + 4 5'-Deoxyadenosine + 2 Acceptor (R13130, EC 1.21.98.5)
* 2,3-Bis-(O-phytanyl)-sn-glycero-phospholipid + 2 S-Adenosyl-L-methionine + this compound <=> Macrocyclic archaeol phospholipid + 2 L-Methionine + 2 5'-Deoxyadenosine + Acceptor (R13131, EC 1.21.98.5)
* Gentamicin X2 + 2 S-Adenosyl-L-methionine + this compound <=> Antibiotic G-418 + 5'-Deoxyadenosine + L-Methionine + S-Adenosyl-L-homocysteine + Acceptor (R13180, EC 2.1.1.390)
* Vitamin B12 + this compound <=> Cob(I)alamin + Acceptor (R13183, EC 2.1.1.308, 2.1.1.326)
* (2R,3R,5R)-2-(S-Pantetheinyl)-carbapenam-3-carboxylate + 2 S-Adenosyl-L-methionine + this compound <=> (2R,3R,5S,6R)-6-(Methyl)-2-(S-pantetheinyl)-carbapenam-3-carboxylate + S-Adenosyl-L-homocysteine + 5'-Deoxyadenosine + L-Methionine + Acceptor (R13357, EC 2.1.1.394)
* (2R,3R,5S,6R)-6-(Methyl)-2-(S-pantetheinyl)-carbapenam-3-carboxylate + 2 S-Adenosyl-L-methionine + this compound <=> (2R,3R,5S,6R)-6-(Ethyl)-2-(S-pantetheinyl)-carbapenam-3-carboxylate + S-Adenosyl-L-homocysteine + 5'-Deoxyadenosine + L-Methionine + Acceptor (R13358, EC 2.1.1.394)
* S-Adenosyl-L-methionine + this compound <=> 5'-Deoxyadenosin-5'-yl radical + L-Methionine + Acceptor (R13373, EC 5.3.99.13)
* 5'-Deoxyadenosin-5'-yl radical + dAMP + Acceptor <=> 4'-Phospho-dehydrooxetanocin + 5'-Deoxyadenosine + this compound (R13374, EC 5.3.99.13)
* 2 S-Adenosyl-L-methionine + N-Acetyldemethylphosphinothricin + this compound <=> S-Adenosyl-L-homocysteine + 5'-Deoxyadenosine + L-Methionine + N-Acetylphosphinothricin + Acceptor (R13411, EC 2.1.1.326)
* 2 S-Adenosyl-L-methionine + N-Acetyldemethylphosphinothricin tripeptide + this compound <=> S-Adenosyl-L-homocysteine + 5'-Deoxyadenosine + L-Methionine + N-Acetylbialaphos + Acceptor (R13413, EC 2.1.1.326)
* N-Monomethyl-2-aminoethylphosphonate + Acceptor + H2O <=> Phosphonoacetaldehyde + Methylamine + this compound (R13438, EC 1.5.99.16)
* 2-Polyprenylphenol + Prephenate + Acceptor <=> 2-Polyprenyl-6-hydroxyphenol + Phenylpyruvate + CO2 + this compound (R13439, EC 1.97.1.15)
* 2-Polyprenyl-6-methoxyphenol + Prephenate + Acceptor <=> 2-Methoxy-6-all-trans-polyprenyl-1,4-benzoquinol + Phenylpyruvate + CO2 + this compound (R13440, EC 1.97.1.15)
* 5-Methoxy-2-methyl-3-(all-trans-polyprenyl)benzene-1,4-diol + Prephenate + Acceptor <=> 3-Demethylubiquinol + Phenylpyruvate + CO2 + this compound (R13441, EC 1.97.1.15)
* (25S)-3-Oxocholest-4-en-26-oyl-CoA + Acceptor <=> 3-Oxocholest-4,24-dien-26-oyl-CoA + this compound (R13463, EC 1.3.99.-)
* 3-Oxochol-4-en-24-oyl-CoA + Acceptor <=> 3-Oxochol-4,22-dien-24-oyl-CoA + this compound (R13468, EC 1.3.99.-)
* 3-Oxopregnene-20-carboxyl-CoA + Acceptor <=> 3-Oxo-4,17-pregnadiene-20-carboxyl-CoA + this compound (R13472)
* 3-[(3aS,4S,5R,7aS)-5-Hydroxy-7a-methyl-1-oxooctahydro-1H-inden-4-yl]propanoyl-CoA + Acceptor <=> (2E)-3-[(3aS,4S,5R,7aS)-5-Hydroxy-7a-methyl-1-oxooctahydro-1H-inden-4-yl]prop-2-enoyl-CoA + this compound (R13476, EC 1.3.99.-)
* 7-Carboxy-4-methyl-5-oxoheptanoyl-CoA + Acceptor <=> (2E)-7-Carboxy-4-methyl-5-oxohept-2-enoyl-CoA + this compound (R13484, EC 1.3.99.-)
* [Protein]-L-cysteine + Pyridinium-3,5-biscarboxylic acid mononucleotide + ATP + this compound <=> [Protein]-L-cysteine + Pyridinium-3-carboxy-5-thiocarboxylic acid mononucleotide + AMP + Diphosphate + Acceptor (R13530, EC 4.4.1.45)
* [Protein]-L-cysteine + 5-Carboxy-1-(5-O-phospho-beta-D-ribofuranosyl)pyridin-1-ium-3-carbonyl adenylate + this compound <=> [Protein]-L-cysteine + Pyridinium-3-carboxy-5-thiocarboxylic acid mononucleotide + AMP + Acceptor (R13531, EC 4.4.1.45)
* [Protein]-L-cysteine + Pyridinium-3-carboxy-5-thiocarboxylic acid mononucleotide + ATP + this compound <=> [Protein]-L-cysteine + Pyridinium-3,5-bisthiocarboxylate mononucleotide + AMP + Diphosphate + Acceptor (R13532, EC 4.4.1.45)
* [Protein]-L-cysteine + 1-(5-O-Phospho-beta-D-ribofuranosyl)-5-(sulfanylcarbonyl)pyridin-1-ium-3-carbonyl adenylate + this compound <=> [Protein]-L-cysteine + Pyridinium-3,5-bisthiocarboxylate mononucleotide + AMP + Acceptor (R13533, EC 4.4.1.45)

The compound described above: Reduced acceptor
KEGG compound C00030
Also called: AH2; Hydrogen-donor; Donor

Cross-references:
* PubChem: 3332
* ChEBI: 17499
